LINC00051 (Homo sapiens): relations recorded in Comparative Toxicogenomics Database

LINC00051 is affected by benzo[a]pyrene [PMID 27901495, 30157460]; benzo[e]pyrene [PMID 30157460]; methapyrilene [PMID 30157460]; valproic acid [PMID 29154799].